Tead4: innate immunity interactions
Curated in InnateDB. Organism: Mus musculus.

- Tbx21 interacts with Tead4 (physical association). two hybrid, epithelial cell, ovary cell line, PMID 20211142